Role of SHH/Gli cascade in Ewing sarcoma development
SHH Signaling Pathway Drives Pediatric Bone Sarcoma Progression. Frédéric Lézot, et al. Cells. 2020 Mar;9(3):536. PMC7140443, Figure 4

Role of SHH/Gli cascade in Ewing sarcoma development. Upper panels: EWS-Fli1 protein regulates Gli1 gene expression at the transcriptional level and, therefore, promotes the expression of Gli gene targets implicated in various cellular events, such as cell proliferation and migration. Lower panels: progression of Ewing sarcoma development. During primary tumor growth, cancer cells produce soluble factors, such as growth factors or cytokines, that activate osteoclastogenesis and, in turn, bone degradation. This bone resorption then allows the release of trapped growth factors into the bone matrix able to stimulate tumor growth, “EMT-like” (epithelial mesenchymal transition) angiogenesis and, therefore, the metastatic process.

Possible Homo sapiens genes, matched automatically to the figure's text: SHH, PTCH1, SMO, SUFU, FLI1, GLI1
